Adenosine deaminase deficiency
KEGG disease H02309
Category: Immune system disease

Adenosine deaminase (ADA) deficiency causes severe combined immunodeficiency disease (SCID). Profound lymphopenia in this disorder has been attributed to toxic levels of ADA substrates, particularly deoxyadenosine, generated from nucleic acid breakdown associated with cell turnover in marrow, thymus, and lymph nodes. Most patients have SCID, which is usually diagnosed in infancy and is often fatal, but some patients are diagnosed later in childhood or as adults. More than 50 ADA mutations are known. Most patients are heteroallelic, and most alleles are rare.

[Genes]
  ADA (adenosine deaminase)

[Pathways]
  Purine metabolism (hsa00230)
  Primary immunodeficiency (hsa05340)

[Drugs]
  Pegademase bovine
  Elapegademase

[Parent group]
  T-B-Severe combined immunodeficiency
  Disorders of adaptive immunity
  Primary immunodeficiency disease

[Classification]
  Human diseases in ICD-11 classification > 04 Diseases of the immune system > Primary immunodeficiencies > 4A01  Primary immunodeficiencies due to disorders of adaptive immunity

[Cross-references]
  ICD-11: 4A01.10
  MeSH: C531816
  OMIM: 102700

[References]
  Arredondo-Vega FX et al. Adenosine deaminase deficiency: genotype-phenotype correlations based on expressed activity of 29 mutant alleles. Am J Hum Genet 63:1049-59 (1998) PMID:9758612
  Aiuti A et al. Correction of ADA-SCID by stem cell gene therapy combined with nonmyeloablative conditioning. Science 296:2410-3 (2002) doi:10.1126/science.1070104
